Ocln (MGI:MGI:106183)
Organism: Mus musculus
Type: Gene Ontology causal activity model

Annotated activities:
- Ocln acts causally upstream of or within cell-cell junction organization [GO_REF:0000008]
- Ocln has protein binding; input Itch [PMID 11782481]
Other statements:
- Ocln (located in apical plasma membrane (part of luminal epithelial cell of mammary gland)) [PMID 20089884]
- Ocln (located in apicolateral plasma membrane (part of metanephros)) [PMID 16520537]
- Ocln (located in bicellular tight junction (part of EMAPA:3970)) [PMID 19129494]
- Ocln (located in bicellular tight junction (part of intestinal epithelial cell; part of intestine epithelium)) [PMID 17000770]
- Ocln (located in bicellular tight junction (part of liver)) [PMID 22946046]
- Ocln (located in bicellular tight junction (part of metanephros)) [PMID 16520537]
- Ocln (located in bicellular tight junction (part of reticular membrane; overlaps cochlear outer hair cell; overlaps Deiter's cell)) [PMID 17130295]
- Ocln (located in bicellular tight junction (part of skin)) [PMID 15775979]
- Ocln (located in bicellular tight junction) [PMID 11025210]
- Ocln (located in cell junction) [GO_REF:0000008]
- Ocln (located in cell surface) [PMID 12507281]
- Ocln (located in cell-cell junction (part of epithelial cell; part of small intestine epithelium)) [PMID 16365161]
- Ocln (located in cell-cell junction (part of metanephros epithelium; part of epithelial cell)) [PMID 16365161]
- Ocln (located in cell-cell junction (part of stomach epithelium; part of epithelial cell)) [PMID 16365161]
- Ocln (located in plasma membrane (part of ameloblast; part of lower jaw incisor)) [PMID 12498716]
- Ocln (located in plasma membrane (part of capillary endothelium; part of blood vessel endothelial cell)) [PMID 12498716]
- Ocln (located in plasma membrane (part of lower jaw molar; part of blood vessel endothelial cell)) [PMID 12498716]
- Ocln (located in plasma membrane (part of oral epithelium)) [PMID 12498716]
- Ocln (located in plasma membrane (part of oral region epithelium)) [PMID 12498716]
- Ocln (located in plasma membrane (part of skin)) [PMID 15775979]
- Ocln (located in plasma membrane) [PMID 12060405]